Curated chemical-gene interactions, Comparative Toxicogenomics Database
Organism: Danio rerio

The compound results in increased expression of mRNA:
- abca3b, acadl, acat1, acin1b, acp5a, adob, akt1s1, aktip, aldocb, alg9, alkbh5, anln, ap2m1b, arb2a, arhgef16, arih1l, arpc5b, asb8, asz1, atf7b, atp2b4, atp6v1b2b, atp6v0e2, aurka, avd, bag4, bicra, birc5b, bmb, bmi1a, bmi1b, bmp4, bmp7a, bmpr1ab, bnip4, mixl1, borcs5, bpnt1, btg4, buc, ca15b, calr, caprin2, casp2, casp3a, casp9, ccdc106b, ccdc22, ccna1, ccnb1, ccnb1l, ccnb2, ccnb3, ccng2, ccnt2a, cd82b, cdc25b, cdc34a, cdc42ep5, cdca9, cdk5rap3, cdr2l, cds2, cdt1, cfap97, chchd6a, chek2, chfr, chia.4, chico, chp2, chtf18, ciarta, cited4b, cldnd, cldng, clpp, cnot4b, cnp, coa8, commd3, cox6b1, cpeb1b, cry2, cry3a, cry4, cry5, cth1, ctsz, cul2, cux2a, cxcl12a, cxcr4a, cxcr4b, dab2, dalrd3, ddb2, ddit4, dennd2db, dgcr8, dlg1a, dlg3, dlgap5, dna2, drl, dus1l, dus3l, dusp1, dusp22a, dusp4, gdf3, egln3, ehbp1, eif4a1b, eif4e3, ell2, eloca, elovl4b, elovl5, eno1a, epb41l5, ercc6l, exd2, exoc6b, cyriba, fat3a, fbxl5, fbxo30a, fbxo43, fbxo5, fgfr1a, fhdc3, fmn2b, foxh1, fxn, gapdhs, gas1b, gclc, ggps1, gins2, gins3, gkap1, gmcl1, gnl2, got2b, gpia, gps2, gsc, gstp1.2, gtf2a1 (PMID 24642059)
- gtf3ab, gyg1a, h1-0, h1m, hdr, hibadha, hif1an, hnrnpa1b, homer3b, hsp90b1, hspa5, hyou1, iba57, igfbp1a, inka1a, ino80c, insig1, insm1b, ints13, irf5, jpt1b, kdm5ba, kdm5bb, kif14, kif1b, kif23, kif2c, kpna7, kptn, ktn1, lactb2, lbr, ldha, ldlrap1a, lin37, lman1, lmnl3, lmo7b, lmx1a, lnx2b, lpcat1, lratd2a, irag2, lrrc40, lrrc61, lsm11, lsm14aa, lsm14b, lsr, mad1l1, map1lc3c, mapk14b, mastl, mcl1b, mcm6l, mcu, me3, mepcea, mespaa, mid1ip1l, mknk2b, mkrn4, mmachc, mob3a, mocs3, mon1a, mphosph10, mpp7a, msi2a, msi2b, mst1, mtfmt, mtmr6, mylipa, nadk2, nanog, nap1l1, nectin3b, nek2, nfya, nhej1, nrf1, nrip1b, nsd1a, nt5dc2, nudcd1, nudt8, oip5, orc1, oxsr1b, p2rx4a, p4ha1b, p4ha2, pabpc1l, pafah1b1a, pals2a, parn, parpbp, pask, pdia4, pdia5, pex19, pfkfb3, pgam1a, pgk1, pgm1, phc2b, phex, phf14, phkg2, pias4b, picalma, pif1, pim1, pinx1, pkma, pla2g15, plod1a, PLPP2, plppr1, poc5, pold1, poll, ppm1aa, ppme1, ppp1r15a, ppp1r2, ppp1r3da, primpol, prkcha, prkcsh, ptpa, ptpn13, ptpn2b, pxna, qtrt1, rab32a, rabl3, rad54l, ralab, rasgef1ba, rbpms2b, rdh14b, reep5, rgs5a, rnf146, rnf175, rp9, rpain, rps6ka3a (PMID 24642059)
- rras, rundc3ab, saraf, sass6, scarb1, scpep1, sdc4, sh3bp5b, shdb, sinup, siva1, slc15a4, slc16a3b, slc17a9b, slc25a25a, slc25a32a, slc27a6, slc38a5b, slc39a13, slc43a2b, slc60a1a, slmapa, smad2, smarca2, smc1al, smc2, snai2, snx15, snx2, sox3, spdya, spint1b, spryd4, sptlc2b, srbd1, ssrp1a, ssx2ipa, st3gal8, st6galnac1.2, st8sia7.1, stambpa, stimate, stk38l, stox1, stx11a, stx4, sufu, sumf1, svila, syvn1, tacc3, tatdn2, tbc1d16, tbp, tbx16, tdrd5, tdrd7a, tent5c, tex2, tfcp2, tgds, thy1, tk1, tlk1a, tmem115, tmem135, tmem176l.1, tmub1, tnpo2a, tph1a, tpi1a, tpst1l, trappc13, trappc8, trim24, trmt11, trmt2a, tsc1a, tsc22d2, ttc13, ttf1.1, tuba4l, txnrd3, uacab, uchl1, ugp2b, unc50, uros, uso1, usp25, ved, ventx, vldlr, vox, wdr21, wee2, wsb1, yju2b, ypel3, zar1, zar1l, zdhhc6, zfand2a, zfp36l2, znf277, znf326, cyria, znf395a, znf511, znf740a, znf770, znfl2a (PMID 24642059)
- aasdh, abca1a, abca4a, aclyb, acsl2, acsl5, acvr2ba, adam19b, adcy8, ago1, agxtb, ahnak, aire, alas2, amdhd2, ankle2, apoeb, apol1, apom, arhgap18, arhgef11, arhgef3l, arid3c, arl8bb, arrdc3b, asb7, atic, atoh1a, bcas3, bcl11ab, bloc1s6, bora, btaf1, c6ast4, ca5a, ca6, cacna1hb, cacna2d2b, caprin1b, ccdc170, ccdc57, ccdc85al, ccn1l1, cdh4, celsr1b, celsr2, celsr3, chd7, col12a1b, cplane1, cpt1ab, crema, ctsba, ctsd, ctsh, ctsla, cul4b, cyp1b1, cyp4f3, ddx1, ddx21, diabloa, dla, dlb, dmd, dpp7, drd6b, dtx4b, dus2, dysf, edn1, eef1a1a, egr1, eif5a, enosf1, epdl2, epha2a, epha3, epn3b, exosc8, fam117ba, fam169b, sack1fa, fermt2, fes, fosab, foxf1, foxn4, foxo4, fras1, fuca1.1, g6pc1a.1, gcnt4b.1, gdf11, glb1l, gpatch3, gphb5, gpm6bb, gpr137c, gpr155b, gria2a, grifin, hcar1-4, hexb, hhip, hoxc13a, hpse2, hsp70l, hsp90aa1.2, hspa8, igfbp1b, il12rb2, il17d, il17ra1a, il1rapl2, ildr1a, impg2b, inpp4ab, irs2a, isca1, itgb6, jazf1a, kank2, kazna, kbtbd7, kctd1, khnyn, kmt2a, lamp2, laynb, letm2, lfng, lgals8a, lgmn, lifra, lin28ab, lrp1ab, mafk, mark3a, mavs, meis3, mep1a.2, mical1, mipol1, mpzl2b, myo15aa, naga, ncapd2, neb, nfkbiaa (PMID 29458080)
- nfkbiz, nmur1b, notch1a, notch1b, nots, nova2, npas4a, npas4b, npvf, nrp1a, ntn1a, nudt17, obscnb, opn4b, or71al2, osbpl3a, oxct1b, pax7a, pcxb, pgpep1l, pim2, pimr168, pimr188, pimr75, plcd1a, plekhf2, plekhg2, plp1a, pou3f1, ppp2r5eb, prdm2b, prepl, prf1.6, prlra, prodha, prom1a, prss16, ptch1, ptgfrna, qdprb.2, rab23, rhogd, rtn4r, rubcn, s100v2, selenop2, sema6a, sgk1, skic8, slc12a10.3, slc12a7b, slc17a7a, slc1a3a, slc29a4a, slc34a1a, slc35f1, slc37a4b, slc38a11, slc4a2a, slc6a9, sltm, smcr8b, sox19a, sp8b, spef2, srebf1, srgap3, stab1, stab2, stag2a, stat1b, stk17b, stxbp4, tatdn3, tbc1d1, tcf3a, tcima, tcirg1b, tdh, tektl1, tfr1a, tktb, tm6sf2b, tmem110l, tmem82, tmem88a, tpp1, tpte, trip10b, ttc39c, ttll10, ttn.1, ttn.2, ubap2b, ubr4, ucp1, unkl, uraha, vdrb, vkorc1, vps9d1, vtg4, wasa, wdr24, wdr59, xpo1b, zdhhc20a (PMID 29458080)
- abca12, abca1b, abca5, abcb5, abcb6a, abcc2, abcc6b.1, abcc6b.2, abcg2a, adpgk2, aldh3b4, aldoaa, anpepb.1, bcl2a, cdh15, cdh2, cdx1a, cdx4, cilp, clstn2a, cyp26a1, efnb2a, egln2, esrrgb, fgd4b, fgf8a, fn1a, fn1b, foxb1a, ftr07, fxr1, gadd45ba, gadd45bb, gli2a, gpib, has2, her1, her7, igf2b, itga5, kcnj13, kcnk1a, kcnk5b, ldhbb, lef1, lenep, lrit3b, mespab, mespbb, msgn1, myf5, neo1a, nfatc2a, nr1h4, nr1h5, nsd1b, pcdh8.1, pck1, pfkfb2b, pfkpb, pparg, psen2, raraa, rarab, rargb, rdh1, rgs9bp, ripply1, rxrab, rxrgb, six7, slc16a9a, slc16a9b, slc22a5, slc25a38a, slc2a1a, slc2a3b, slc38a5b, slc47a4, slc7a10a, slc7a3a, slc7a8b, slc8a1a, tbx6, tbxta, tcf15, tdgf1, tpi1b, ugt5c2, usp18, wnt3a (PMID 27181905)
- dio1, dio2, slc5a5, thraa, thrb, tshba, ugt1ab (PMID 24001430)
- dio3b, syn1 (PMID 25463847)
- ass1 (PMID 37778480)

The compound results in decreased expression of mRNA:
- acat2, acbd7, acot13, pxylp1, aep1, agr2, agt, agxta, amph, ank1b, ankrd24, anp32e, anxa13, ap1s1, apba1b, apoa1b, apoa2, apoba, apobec2a, apoc1, apoda.1, apoda.2, apoob, aqr, arl3l1, arpc1b, arr3a, atp1b2b, atp2b1b, atp6ap1lb, atp6v0e2, b2ml, bag2, bcl2l13, bhlhe22, bhlhe23, c3a.1, c3a.3, c8b, ca10a, cacng3b, calb1, calb2a, calb2b, camkva, capn8, zng1a, cd9a, cdc42, cdk5r2a, cdr2l, cfh, chd5, ciarta, cipcb, cki, cldn15la, cldn7a, cldnk, clic1, clstn3, cmah, cnep1r1, col10a1a, col8a2, col9a1a, comtd1a, cpox, crx, cry1a, cry3b, crybb1l3, crybgx, crygm2d20, crygm5, crygm7, cspg5a, cst3, ctbp2a, cuedc1a, cyp2aa8, dbi, defbl1, dgcr8, dkk3b, dnajc3a, dnase1l1l, dpydb, ebp, ecrg4a, elovl4b, eml1, enam, epd, esrrga, f7, f7i, fabp10a, fabp4b, fabp7a, fabp7b, fads2, faimb, fbp2, fbxo30a, fezf2, fgb, fgfbp1a, fgfbp2b, fgg, fhod3a, fkbp5, flvcr1, foxq2, fpr1, fus, fxyd6, gapdhs, gatm, ggctb, gid8a, glod4, glrbb, gnao1b, gnb3a, gnb5b, gng13b, gngt1, gngt2a, gngt2b, gpatch4, gpx4a, grin1a, grin1b, grm6b, guk1b, gys2, habp2, hamp, hapln1b, hebp2, higd1a, hmgcra, hmgcs1, hmx4, hp, hsd17b7, ifrd1, igfbp2a, igfn1.1 (PMID 29458080)
- igfn1.3, igsf21b, impa1, ins, insyn1, ip6k2a, ip6k2b, ipo4, itih3a.1, itm2ca, junba, kirrel1b, klf11a, kmo, kng1, krt1-19e, laptm4b, lctla, ldhbb, lect2.1, lhx4, lmln, lonrf1, lratb.2, lyz, map7d2b, matn1, mb, mbpb, mfge8a, mia, mid1ip1l, mif, mkxa, mmp20a, meioc, mrpl46, mybpha, myl4, myl6, myo5c, nucleolin, ndrg3a, ndrg4, ndufv1, neurod1, neurod2, neurod6a, neurod6b, nfil3-6, nmrk2, npffl, npm1a, npsn, nr1d2b, nrgna, nrxn1a, ntng2b, olfm1b, olfm2a, olfm3a, olfml3b, opn1lw2, opn6a, paplnb, park7, pcdh1g27, pcdh8.1, pcp4a, pde6ha, pdia2, pdzd2, per1b, per2, pex5, pfkfb3, pfkfb4b, pgam1b, phactr3a, pkma, plch2a, plppr3b, pmelb, ponzr3, pou4f2, ppp1r14c, ppp1r3b, ppp1r9bb, ppp2r2ca, prdm8b, prkcda, prom1b, prox3, prr13, prss1, psma4, pvalb5, pvalb6, pygmb, rab3aa, ralgps1, rbm24b, rcvrn2, rcvrna, rdh12, rdh8a, rel, rem1, rgs20, rgs7bpb, ric8a, rnasel3, rnd1a, rom1b, rorab, rpe65a, rs1a, rsrp1, rtn2b, rax, s100a10a, samsn1a, sc5d, scg5, scinla, scrn2, sec14l8, selenou1b, septin5b, septin8b, serpina1, serpina1l, sfrp1b, sh3gl2a, sid4, six3b, slc16a12b, slc1a1, slc1a4, slc35d1a, slc43a2a, slc6a1a, slc7a10a, slmapb, sms, snap25b, sod2, sp5l, spon2b, sprn (PMID 29458080)
- sptssa, srsf3b, ssna1, sst2, stmn4, stmn4l, stx12l, sub1b, sult3st3, sult3st4, sv2bb, syn1, syne2a, sypb, syt5b, tafa1a, tal1, tdg.2, tefa, tefb, tfa, tgm2a, tkta, tm4sf4, tmco1, TMEM179, tmem183a, tmem53, tmem97, tmx3a, tnni2b.1, tnnt2c, tnr, tnxba, tomm20a, tomm22, tomm34, triap1, trim9, tspan18a, tspan34b, tspan7, ttc7b, ttyh1, tulp1a, txnipa, uck2a, ugt2a1, uox, vil1, viml, myh7, zbtb25, zbtb8a, zfpm2a (PMID 29458080)
- abcf1, abhd10b, adrm1, ahcy, akap1b, aldh1a2, alkbh6, arf2b, arf6b, arglu1b, arl5a, atp5f1d, atp5f1e, atp5if1a, atp5mc1, atp5mg, atp5pb, atp5pd, atp5pf, blmh, bysl, capza1b, cbx5, cct3, cd99l2, xtbd1, ckbb, clptm1, cox10, cox14, cox7a2l, crtap, cth, dharma, dhfr, dmd, dnaja2a, eef1db, eif1axb, eif2b2, eif3m, eif4a2, eif5a, ewsr1a, exosc2, exosc5, exosc6, farsa, fcf1, gars1, gbx1, gnl3l, gpx1a, gtf3c6, hadh, hells, hes4, hnrnpa0a, hsd11b1la, iah1, ints10, jam3b, kars1, kpna3, leo1, lmo4a, lmo4b, lsm8, mid1ip1b, mrpl12, mrpl38, mrpl45, mrpl57, msx1a, mthfd2, hemk2, nccrp1, ndfip2, ndufa11, ndufa12, ndufa13, ndufa2, ndufa6, ndufab1a, ndufb6, ndufb8, ndufs5, nudcd2, nupr1b, nutf2, otx2b, parp12b, pcp4l1, pdhb, pgd, polr1g, pomp, ppiaa, prdx5, prkag1, psma1, psmb1, psmb2, psmc1b, psmd4a, ptbp1a, ptena, ptrhd1, qars1, rab1ab, rap1aa, rbbp4, rbms1a, rpap2, rps27.2, sae1, sap30bp, sat1a.2, sem1, serbp1a, sik2b, six7, skp1, slc14a2, snrnp70, snu13a, snx12, sox11a, sp8b, spcs1, srpra, srsf1a, sting1, sucla2, tars1, tia1, timm8b, tmem35a, tnfsf10l3, tomm40, tomm40l, top1a, tusc2b, uba52, ube2e2, ubqln4, uqcrc1, uqcrh, uqcrq, usp4 (PMID 24642059)
- uspl1, vbp1, wars1, wdr45b, zbtb7a, znf207b, znf618, znhit3 (PMID 24642059)
- abcb10, abcd3a, abcf2a, atp5f1c, atp5mg, atp5mc3b, atp5mea, atp5meb, atp5mf, atp5po, c8g, cacna1sa, cacnb4b, cox11, cox17, cox5aa, cox5ab, cox7a2a, cox7c, crabp1a, crabp1b, crabp2a, cryaa, cryba1b, cryba1l1, cryba2a, cryba2b, cryba4, crybb1, crybb1l1, crybb1l2, crygm2d1, crygm2d10, crygm2d12, crygm2d13, crygm2d15, crygm2d16, crygm2d19, crygm2d2, crygm2d21, crygm2d3, crygm2d4, crygm2d5, crygm2d6, crygm2d7, crygm2d8, crygm2d9, crygmx, crygmxl2, crygn2, cryl1, crym, cyp26b1, cyp26c1, exorh, hspb9, kcnip1b, kcnj11, lcn15, lrata, mipa, mipb, ndufa10, ndufab1b, ndufb1, ndufb10, ndufb3, ndufb5, ndufs4, ndufs6, ndufs7, ndufs8a, nr2f2, nr2f5, opn1mw1, rbp2a, rbp2b, rbp4, rbp4l, rbp5, rlbp1a, rlbp1b, scn1ba, scn8ab, sdhc, sdhdb, slc10a4, slc1a3b, slc22a7a, slc24a5, slc25a25a, slc25a4, slc2a15a, slc32a1, slc45a2, slc4a1a, ugt1a1, ugt1a2, ugt1a4, ugt1a5, ugt1ab, uqcr10, uqcr11 (PMID 27181905)
- arg2, eef1a1b, mbpa, nos1, nos2a, oat, otc, p4htmb, slc6a7, tuba1b (PMID 37778480)
- dio2 (PMID 25463847)

The compound affects the expression of mRNA:
- abcb11a, abcc8, cacna1fb, gnb5b, kcnc3b, ldha (PMID 27181905)
- cpe, ptprt, serpinh1b (PMID 29458080)
- cpeb4a, tmx2b (PMID 24642059)
- asl (PMID 37778480)

The compound results in increased mutagenesis of gene:
- tp53 (PMID 16904934)

Interactions in context:
- Adenosine Triphosphate inhibits the reaction [the compound results in increased expression of BMP7A mRNA] (PMID 24642059)
- Adenosine Triphosphate inhibits the reaction [the compound results in increased expression of CDC25B mRNA] (PMID 24642059)
- Citrulline inhibits the reaction [the compound results in decreased expression of EEF1A1 mRNA] (PMID 37778480)
- Adenosine Triphosphate inhibits the reaction [the compound results in increased expression of EGLN3 mRNA] (PMID 24642059)
- Adenosine Triphosphate inhibits the reaction [the compound results in increased expression of ENO1A mRNA] (PMID 24642059)
- Adenosine Triphosphate inhibits the reaction [the compound results in increased expression of GAPDHS mRNA] (PMID 24642059)
- Adenosine Triphosphate inhibits the reaction [the compound results in increased expression of LDHA mRNA] (PMID 24642059)
- Adenosine Triphosphate inhibits the reaction [the compound results in increased expression of PFKFB3 mRNA] (PMID 24642059)
- Adenosine Triphosphate inhibits the reaction [the compound results in increased expression of PLOD1A mRNA] (PMID 24642059)
- Citrulline inhibits the reaction [the compound results in decreased expression of TUBA1B mRNA] (PMID 37778480)

Effects on cell and tissue processes:
- Adenosine Triphosphate inhibits the reaction [the compound results in decreased epiboly], in Embryonic Structures (PMID 24642059)
- the compound results in decreased epiboly, in Embryonic Structures (PMID 24642059)
- the compound results in increased hatching, in Embryo, Nonmammalian (PMID 37778480)
- the compound results in increased negative regulation of citrulline biosynthetic process, in Embryo, Nonmammalian, Body Regions (PMID 37778480)
- Citrulline inhibits the reaction [the compound results in increased negative regulation of glutathione biosynthetic process], in Embryo, Nonmammalian (PMID 37778480)
- the compound results in increased negative regulation of glutathione biosynthetic process, in Embryo, Nonmammalian, Brain (PMID 37778480)
- the compound results in increased negative regulation of heart rate, in Heart (PMID 37778480)
- Citrulline inhibits the reaction [the compound results in increased negative regulation of locomotion involved in locomotory behavior], in Embryo, Nonmammalian, Body Regions (PMID 37778480)
- the compound results in increased negative regulation of locomotion involved in locomotory behavior, in Embryo, Nonmammalian, Body Regions (PMID 37778480)
- the compound results in increased ornithine biosynthetic process, in Brain (PMID 37778480)
- the compound results in increased positive regulation of arginine biosynthetic process, in Brain (PMID 37778480)
- the compound results in increased proline biosynthetic process, in Brain (PMID 37778480)
- the compound affects regulation of arginine metabolic process, in Embryo, Nonmammalian (PMID 37778480)
- the compound affects regulation of proline metabolic process, in Embryo, Nonmammalian (PMID 37778480)

Compound: Pentachlorophenol (MeSH D010416)
